Relations of Homo sapiens GRK2 in PhosphoSitePlus, through Pathway Commons

GRK2 changes the state of ADRB2 [PMID 2871555, 7781920, 8120045, 8514797, 8662852, 8672451 and 26 more].
GRK2 controls phosphorylation of ADIPOR1 [PMID 25696921, 27251275, 35611695]; ADRA1D [PMID 29551601, 30419287]; ADRB2 [PMID 8662852, 10499588, 11040066, 14691047, 14722251, 16280323 and 19 more]; CHRM2 [PMID 8119296, 9162044, 22275358]; CLTB [PMID 22704991]; EDNRA [PMID 14636059, 24064210]; EZR [PMID 10893267, 10970850, 11146558, 14504278, 14993232, 15197272 and 49 more]; FZD6 [PMID 30309985]; GHSR [PMID 35605660]; GPBAR1 [PMID 35858343]; HRH1 [PMID 10101032, 15107581, 15328002]; IGF1R [PMID 22509025]; KCNIP3 [PMID 17102134]; MAPK14 [PMID 17055984]; MSN [PMID 9516463, 10480873, 11146558, 14504278, 15634677, 15676024 and 25 more]; NPFFR2 [PMID 25326382]; OPRD1 [PMID 10893226, 16135360, 17322005, 18395423, 18463167, 19344370 and 2 more]; OPRL1 [PMID 23086955, 30914485, 35504962]; OPRM1 [PMID 18463167, 21292762, 22375000, 35504962]; RAPGEF3 [PMID 26929333]; RDX [PMID 11146558, 14504278, 15676024, 17447891, 19255442, 19395553 and 14 more]; SLC9A5 [PMID 21296876]; SMAD2 [PMID 16121194]; SNCA [PMID 10617630, 10852916, 11813001, 12505616, 14579119, 14645218 and 84 more]; SSTR5 [PMID 23418396, 24637622].
GRK2 controls phosphorylation of TBXA2R [PMID 10085139, 16956790]; TP53 [PMID 10933801, 11409876, 14729628, 15053879, 15116093, 16793543 and 18 more].
GRK2 has its phosphorylation controlled by CDK2 [PMID 11120772, 18088087, 19651622, 20080565, 20363803, 21406692 and 19 more]; PRKCA [PMID 11042191]; PRKCG [PMID 11042191]; SRC [PMID 11566877, 15994317, 16725308].